14-deoxy-11,12-didehydroandrographolide
Homo sapiens, Comparative Toxicogenomics Database, MeSH C495626

14-deoxy-11,12-didehydroandrographolide results in decreased expression of mRNA:
- AAAS, ACP2, ADRM1, AJUBA, AK1, AKAP1, AKR7A2, ALDOA, ANK3, ARHGAP5, ARIH2, ASXL1, ATP5F1D, ATP6V0D1, ATP6V1C1, BAG1, BCLAF1, BLOC1S1, CCND1, CCND3, CDC37, CENPS, CFL1, CHTF8, CLPTM1, COPE, CXCL12, DCAF6, DHFR, DRG2, DUT, ENO1, EWSR1, FEN1, FIBP, FKBP1A, FUS, GFUS, GPAA1, GPS1, GPS2, HELLS, HGSNAT, HMGCS2, HNRNPD, IFRD2, IGFBP5, IMMP1L, INTS11, ITGB1BP1, ITPK1, KCNK2, LMNA, LRRN3, LSR, MAPK13, MCM2, MCM3, MSTO1, MYBL2, MYC, NABP2, NBL1, NHERF1, NMU, OLFM1, PAFAH1B1, PKM, PLXNB2, POLA1, PPP1CA, PRKCSH, PRRG4, PSEN2, PSMC3, PSPC1, RANGAP1, RBM10, RHOD, RTKN, SF1, SFPQ, SRSF3, SFXN2, SFXN4, SIGMAR1, SLC35A4, SLC39A3, SLITRK4, SNF8, SRM, SRRT, SRSF1, SRSF2, STARD10, TADA3, TCAF1, TIPIN, TK1, TP53I3, TRAK2, TYMS, UFD1, VTCN1, WT1, YIPF3 (PMID 22101062)

14-deoxy-11,12-didehydroandrographolide results in increased expression of mRNA:
- ANK3, ARID4A, CA12, CAPRIN1, CCNB1IP1, CCNG2, CDKN1B, CHD2, DDIT3, DDIT4, ELOVL2, FBXO8, FLCN, FNIP1, FOLR1, FZD7, GADD45A, GAS5, GNE, GULP1, H1-2, H2AC6, H2BC9, H3C10, HBP1, HERPUD1, HNRNPA1, HOXB3, IFRD1, JMY, LGR4, LHX2, MANF, MCL1, MTSS1, MXI1, NAMPT, NCK1, NFAT5, NUPR1, PPFIA1, PRCP, PRLR, PTPRK, RAB27B, RBM47, RCBTB1, RFFL, RIT1, RORC, RSRC2, SCARB1, SEL1L, SERTAD2, SNX16, SOWAHC, SPIRE1, SRPK2, STX3, FYRD1, TFAP2A, TFF1, THSD4, WDR26, YIPF5, ZYG11B (PMID 22101062)

Interactions in context:
- 14-deoxy-11,12-didehydroandrographolide analog inhibits the reaction [TNF protein results in increased expression of CCL2 mRNA] (PMID 27089844)
- 14-deoxy-11,12-didehydroandrographolide analog inhibits the reaction [TNF protein results in increased expression of CCL5 mRNA] (PMID 27089844)
- 14-deoxy-11,12-didehydroandrographolide analog inhibits the reaction [TNF protein results in increased expression of CXCL8 mRNA] (PMID 27089844)
- 14-deoxy-11,12-didehydroandrographolide analog inhibits the reaction [TNF protein results in increased expression of IL6 mRNA] (PMID 27089844)
- 14-deoxy-11,12-didehydroandrographolide analog inhibits the reaction [TNF protein results in increased activity of and affects the localization of RELA protein] (PMID 27089844)
